MNXR102345: Pantothenate synthase

Reaction: diphosphate (MNXM11) + (R)-pantothenate (MNXM1371612) + H(+) (MNXM1) + AMP (MNXM728294) = beta-alanine (MNXM144) + ATP (MNXM3) + (R)-pantoate (MNXM593)
Mass and charge balanced.
Compounds:
- diphosphate (MNXM11; chebi:33019), HO7P2, charge -3, SMILES [H]OP(=O)([O-])OP(=O)([O-])[O-]
- (R)-pantothenate (MNXM1371612; chebi:29032), C9H16NO5, charge -1, SMILES CC(C)(CO)[C@@H](O)C(=O)NCCC(=O)[O-]
- H(+) (MNXM1; mnx:PROTON), H, charge 1, SMILES [H+]
- AMP (MNXM728294; chebi:456215), C10H12N5O7P, charge -2, SMILES NC1=NC=NC2=C1N=CN2[C@@H]1O[C@H](COP(=O)([O-])[O-])[C@@H](O)[C@H]1O
- beta-alanine (MNXM144; chebi:57966), C3H7NO2, charge 0, SMILES [NH3+]CCC(=O)[O-]
- ATP (MNXM3; chebi:30616), C10H12N5O13P3, charge -4, SMILES NC1=NC=NC2=C1N=CN2[C@@H]1O[C@H](COP(=O)([O-])OP(=O)([O-])OP(=O)([O-])[O-])[C@@H](O)[C@H]1O
- (R)-pantoate (MNXM593; chebi:15980), C6H11O4, charge -1, SMILES CC(C)(CO)[C@@H](O)C(=O)[O-]
EC numbers: 6.3.2.1 (pantoate--beta-alanine ligase (AMP-forming))

The same reaction in each source database:
- BiGG PANTS (Pantothenate synthase): AMP C10H12N5O7P + H+ + (R)-Pantothenate + Diphosphate = Beta-Alanine + ATP C10H12N5O13P3 + (R)-Pantoate
- BiGG PANTS_1 (Pantothenate synthase): AMP C10H12N5O7P + (R)-Pantothenate + Diphosphate = Beta-Alanine + ATP C10H12N5O13P3 + (R)-Pantoate
- BiGG PANTS_m (D-pantoate:beta-alanine ligase (AMP-forming)): AMP C10H12N5O7P + H+ + Diphosphate + (R)-Pantothenate = ATP C10H12N5O13P3 + (R)-Pantoate + Beta-Alanine
- BiGG PBAL (Pantoate---beta-alanine ligase): AMP C10H12N5O7P + 2 H+ + (R)-Pantothenate + Diphosphate = Beta-Alanine + ATP C10H12N5O13P3 + (R)-Pantoate
- BiGG PBALm (Pantoate:beta-alanine ligase (AMP-forming)): AMP C10H12N5O7P + 3 H+ + Diphosphate + (R)-Pantothenate = ATP C10H12N5O13P3 + (R)-Pantoate + Beta-Alanine
- KEGG R02473 ((R)-pantoate:beta-alanine ligase (AMP-forming)): ATP + (R)-Pantoate + beta-Alanine <=> AMP + Diphosphate + Pantothenate
- MetaCyc PANTOATE-BETA-ALANINE-LIG-RXN: beta-alanine + (R)-pantoate + ATP => H+ + (R)-pantothenate + diphosphate + AMP
- Rhea 10912: (R)-pantoate + beta-alanine + ATP = (R)-pantothenate + AMP + diphosphate + H(+)
- SABIO-RK 2406: ATP + beta-Alanine + (R)-Pantoate = Diphosphate + AMP + (R)-Pantothenate
- ModelSEED rxn01791 ((R)-Pantoate:beta-alanine ligase (AMP-forming); (R)-pantoate:beta-alanine ligase (AMP-forming); D-pantoate:beta-alanine ligase (AMP-forming); Pantoate:beta-alanine ligase (AMP-forming); R02473; pantoate activating enzyme; pantoate--beta-alanine ligase; pantoate-beta-alanine ligase; pantoic-activating enzyme; pantothenate synthase; pantothenate synthetase; pantothenatesynthase): ATP + beta-Alanine + Pantoate = PPi + AMP + 2 H+ + PAN
- ModelSEED rxn35352 (Pantoate:beta-alanine ligase (AMP-forming); (R)-Pantoate:beta-alanine ligase (AMP-forming); (R)-pantoate:beta-alanine ligase (AMP-forming); D-pantoate:beta-alanine ligase (AMP-forming); R_PBALm; pantoate activating enzyme; pantoate--beta-alanine ligase; pantoate-beta-alanine ligase; pantoic-activating enzyme; pantothenate synthase; pantothenate synthetase; pantothenatesynthase): ATP + beta-Alanine + Pantoate = PPi + AMP + 2 H+ + PAN
